Reaction: N-Acetylneuraminate + D-Galactosylceramide <-> H2O + N-Acetylneuraminyl-galactosylceramide (SABIO-RK)